Igf2os (MGI:MGI:1195257)
GO-CAM causal activity model. Organism: Mus musculus.

Other statements:
- Igf2os (located in cytoplasm) [direct assay: PMID 24551836]